ALK1 (SGD:S000002989)
GO-CAM causal activity model. Organism: Saccharomyces cerevisiae S288C.

Annotated activities:
- ALK1 has protein kinase activity [PMID 16855400]
Other statements:
- ALK1 has no recorded location [GO_REF:0000015]